Pathway figure: NFKB signalling pathways in different cell systems
Paper: NF-κB activation by protein kinase C isoforms and B-cell function. Jorge Moscat, et al. EMBO Rep. 2003 Jan;4(1):31-36. PMC1315804, F1

Caption: NF-κB signalling pathways in different cell systems. In fibroblasts, the adapters receptor-interacting protein (RIP) and TRAF6 are important intermediaries for the activation of NF-κB complexes (RelA/p50 heterodimers), in response to TNFα and IL-1, respectively (A). Both the inhibition of IκBα by IKKβ and the phosphorylation of RelA by several agents regulate NF-κB activity in this system. In LTβ-activated EFs (B) and in BAFF-stimulated B cells (C), IKKα phosphorylates and triggers the processing of p100, generating a p52-containing complex that might include the transactivating RelB subunit. In mammary epithelial cells (D), it has been proved genetically that IKKα is an IκB kinase in the RANK signalling pathway. It is still unclear whether TRAF6 is upstream of IKKα in this system. Triggers are indicated in black, kinases in red, activities in dark blue, and NF-κB proteins in green; established pathways are indicated by black arrows, and unknown pathways by light blue arrows.
